SO3494 regulon
Shewanella oneidensis MR-1, RegPrecise 3

Biological process: Multidrug resistance
Regulator family: TetR
Regulator locus tag: SO_3494
Regulog: SO3494 - Shewanellaceae
Regulator type: Transcription factor
Regulation mode: repressor
Size: 3 genes in 2 operons
Method: comparative genomics reconstruction; positions are relative to the first gene's start codon

Regulated operons:
- SO3494. Site: TAAATACCGATTGGTAAAAA at -273 (score 6.2). Genes: SO3494 (SO_3494): Transcriptional regulator, TetR family.
- mexE-mexF. Site: TTTtTACCAATCGGTATttA at 99 (score 6.2). Genes: mexE (SO_3493): RND multidrug efflux membrane fusion protein MexE; mexF (SO_3492): Acriflavin resistance protein.
